Curated chemical-gene interactions, Comparative Toxicogenomics Database
Organism: Mus musculus

The compound results in increased expression of mRNA:
- Aamp, Abcf2, Acp5, Aff1, Agap3, Ap2b1, Cdc42, Cenpm, Chchd7, Clcn5, Dbi, Eif4a1, Fance, Gnl3l, Ifitm1, Klhdc3, Lgals3, Lrrc8d, Luc7l2, Man2c1os, Mapk1ip1, Mir17hg, Mlx, Mnd1-ps, Msi2, Mymx, Naa20, Orc6, Ptpn11, Rpl35a, Rps24, Scarna3a, Sdhaf3, Smarcd2, Snhg14, Snora41, Spp1, Styxl2, Suz12, Tgif1, Tmem179b, Tnpo2, Trim28, Wars1, Zfp207 (PMID 26975756)
- Mir1298, Mir181a-1, Mir190b, Mir1960, Mir19a, Mir204, Mir20a, Mir211, Mir24-1, Mir3075, Mir3078, Mir3086, Mir3112, Mir322, Mir3475, Mir351, Mir425, Mir494, Mir543, Mir615, Mir6540, Mir669l, Mir6966, Mir702, Mir7068, Mir7219, Mir742, Mir7689, MIR7A-1, Mir877 (PMID 32105654)
- Cyp2b10, Cyp2c55, Gstm1 (PMID 28541575)
- Hmox1 (PMID 25690736)

The compound results in decreased expression of mRNA:
- Mir1224, Mir126a, Mir128-1, Mir132, Mir145a, Mir182, Mir1981, Mir200b, Mir219a-2, Mir222, Mir224, Mir25, Mir302c, Mir3058, Mir3065, Mir3074-1, Mir3091, Mir3102, Mir324, Mir539, Mir574, Mir6540, Mir6933, Mir6944, Mir7021, Mir7224, Mir7648, Mir7654, Mir8106, Mirlet7d (PMID 32105654)
- Ppara (PMID 25689681)

The compound results in increased activity of protein:
- Nfe2l2 (PMID 30114225)
- Nr1i3 (PMID 30203046)

The compound results in increased expression of protein:
- Hmox1 (PMID 25690736)

The compound results in decreased activity of protein:
- Ppara (PMID 30203046)

Compound: 4-dichlorobenzene (MeSH C018511)
